Rivastigmine
KEGG compound C11766

Properties
* Formula: C14H22N2O2
* Exact mass: 250.1681
* Mol weight: 250.3367

Comment
* Same as: D03822

Cross-references
* CAS: 123441-03-2
* PubChem: 13930
* ChEBI: 8874
* NIKKAJI: J982.502I
